# HTR6-MAP1B complex

Organism: Homo sapiens
Source: CORUM
Cell line: HEK293 cells; SH-SY5Y cells
Purification: coimmunoprecipitation; gst pull down
Reference: PMID 24614691

Subunits (2):
- HTR6 (5-hydroxytryptamine receptor 6): 5-hydroxytryptamine receptor 6
- MAP1B (microtubule associated protein 1B): Microtubule-associated protein 1B

Functions: plasma membrane; G protein-coupled receptor signaling pathway; serotonin receptor signaling pathway; regulation of signal transduction by receptor internalization
